Pathway figure: Energy metabolism pathways and levels of expression in Gamma- and ɛ-dominated metatranscriptomes
Paper: Metatranscriptomics reveal differences in in situ energy and nitrogen metabolism among hydrothermal vent snail symbionts. J G Sanders, et al. ISME J. 2013 Aug;7(8):1556-1567. PMC3721115, Figure 3

Caption: Energy metabolism pathways and levels of expression in γ- and ɛ-dominated metatranscriptomes. (a) Relative abundance of genes involved in sulfur oxidation, hydrogen oxidation, nitrogen reduction and assimilation, and aerobic respiration. Circle area reflects total normalized expression for each gene category for γ- or ɛ-dominated metatranscriptomes, respectively. Circles are divided according to relative contribution of each individual sample. ɛ-dominated metatranscriptomes are shaded yellow, while γ-dominated metatranscriptomes are shaded blue. (b) Energy metabolism models for γ- and ɛ-proteobacterial symbionts represented in a stylized cell. The upper, yellow half shows the model for ɛ-symbionts, while the blue lower half shows the model for γ-symbionts. Proteins and complexes are colored by metabolic category: yellow=sulfur metabolism; white=aerobic respiration; green=nitrogen metabolism; blue=hydrogen oxidation. Arrows show general direction of electron flux. Sox, Sox multienzyme complex; rDsr, reverse dissimilatory sulfur reduction pathway; Apr, adenylylsulfate reductase; Sat, sulfur adenylyltransferase; Sdh, sulfite dehydrogenase; Sqr, sulfide quinone (oxido)reductase; Psr, polysulfide reductase; Hyd, hydrogenase; Nap, periplasmic nitrate reductase; NarK, nitrate/nitrite transporter; NirA, ferredoxin-dependent nitrite reductase; NirBD, NADH-dependent siroheme nitrite reductase; NirS, membrane-bound respiratory nitrite reductase; Nor, nitric oxide reductase; Nos, nitrous oxide reductase; GS+GOGAT, glutamine synthetase+glutamate synthase; Amm. Trans., ammonium transporter; Q, quinone; b/c1, cytochrome bc1; c, cytochrome c; CytCO, cytochrome c oxidase.
